# Phosphoglucomutase (pgm, PA5131); also called PGM, Glucose phosphomutase

Organism: Pseudomonas aeruginosa PAO1
General function: Involved in intramolecular transferase activity, phosphotransferases
Specific function: This enzyme participates in both the breakdown and synthesis of glucose

## Reactions
Glucose 1-phosphate <=> α-D-glucose 6-phosphate

## Metabolites
Alpha-D-glucose 6-phosphate; D-Ribose-5-phosphate; Glucose 1-phosphate; Glucose 6-phosphate; Ribose 1,5-bisphosphate; Ribose-1-phosphate

## Gene Ontology
Function: binding; catalytic activity; cation binding; intramolecular transferase activity; intramolecular transferase activity, phosphotransferases; ion binding; isomerase activity; magnesium ion binding; metal ion binding; phosphoglucomutase activity
Process: carbohydrate metabolic process; metabolic process; primary metabolic process